One subsystem of Zymomonas mobilis ZM4 (BioModels BIOMD0000001088), a genome-scale metabolic model of Zymomonas mobilis: 6 reactions and 8 genes.
The model assigns no subsystems; reactions are grouped by the KEGG pathway of their KEGG reaction, so a group may be only a fragment of its pathway.

1. isocitrate dehydrogenase, EC 1.1.1.42
   NADP+; NADP; Nicotinamide adenine dinucleotide phosphate; beta-Nicotinamide adenine dinucleotide phosphate; TPN; Triphosphopyridine nucleotide; beta-NADP+ + Isocitrate; Isocitric acid; 1-Hydroxytricarballylic acid; 1-Hydroxypropane-1,2,3-tricarboxylic acid <-> NADPH; TPNH; Reduced nicotinamide adenine dinucleotide phosphate + CO2; Carbon dioxide + 2-Oxoglutarate; Oxoglutaric acid; 2-Ketoglutaric acid; alpha-Ketoglutaric acid  (cytoplasm)
   Genes: Q5NQ37

2. glucose-6-phosphate 1- dehydrogenase, EC 1.1.1.49, 1.1.1.363
   NADP+; NADP; Nicotinamide adenine dinucleotide phosphate; beta-Nicotinamide adenine dinucleotide phosphate; TPN; Triphosphopyridine nucleotide; beta-NADP+ + beta-D-Glucose 6-phosphate <-> NADPH; TPNH; Reduced nicotinamide adenine dinucleotide phosphate + 3 H+;Hydron + D-Glucono-1,5-lactone 6-phosphate; 6-Phospho-D-glucono-1,5-lactone  (cytoplasm)
   Genes: P21907

3. ornithine decarboxylase, EC 4.1.1.17
   L-Ornithine; (S)-2,5-Diaminovaleric acid; (S)-2,5-Diaminopentanoic acid; (S)-2,5-Diaminopentanoate + H+;Hydron -> CO2; Carbon dioxide + Putrescine; 1,4-Butanediamine; 1,4-Diaminobutane; Tetramethylenediamine; Butane-1,4-diamine  (cytoplasm)
   Genes: Q5NNR6

4. 6-phosphogluconate dehydrogenase, EC 1.1.1.44
   NADP+; NADP; Nicotinamide adenine dinucleotide phosphate; beta-Nicotinamide adenine dinucleotide phosphate; TPN; Triphosphopyridine nucleotide; beta-NADP+ + 6-Phospho-D-gluconate -> NADPH; TPNH; Reduced nicotinamide adenine dinucleotide phosphate + CO2; Carbon dioxide + D-Ribulose 5-phosphate  (cytoplasm)

5. gamma-glutamyltranspeptidase or glutathione hydrolase, EC 2.3.2.2, 3.4.19.13
   H2O;Water + Glutathione; 5-L-Glutamyl-L-cysteinylglycine; N-(N-gamma-L-Glutamyl-L-cysteinyl)glycine; gamma-L-Glutamyl-L-cysteinyl-glycine; GSH; Reduced glutathione -> L-Glutamate; L-Glutamic acid; L-Glutaminic acid; Glutamate + Cys-Gly; L-Cysteinylglycine  (cytoplasm)
   Genes: Q5NMP8

6. aminopeptidase N or leucyl aminopeptidase, EC 3.4.11.2, 3.4.11.1
   H2O;Water + Cys-Gly; L-Cysteinylglycine -> Glycine; Aminoacetic acid; Gly + L-Cysteine; L-2-Amino-3-mercaptopropionic acid  (cytoplasm)
   Genes: H2VFQ8 or Q5NLL0 or Q5NPD0 or Q5NMX7

Subsystem: Glutathione metabolism